putative transposase
KEGG ortholog K07499
